Pathway figure: Fluxmap of the glycolysis, penthose phosphate pathway, and citric acid cycle for the experiment where nitrogen-limiting medium is changed to carbon-limiting medium at time zero
Paper: Dynamic Metabolic Flux Analysis Demonstrated on Cultures Where the Limiting Substrate Is Changed from Carbon to Nitrogen and Vice Versa. Gaspard Lequeux, et al. J Biomed Biotechnol. 2010;2010:621645. PMC2934775, Figure 9
Text mining of the figure suggests these Homo sapiens genes: PTS, TK2, CIT, MAL

Caption: Fluxmap of the glycolysis, penthose phosphate pathway, and citric acid cycle for the experiment where nitrogen-limiting medium is changed to carbon-limiting medium at time zero. The ordinate on each graph represents the flux expressed in mol/mol Biomass/h while the abscissa represents time. The first point left of each figure is the steady state value before the medium switch. The last point right on each figure is the steady state value after at least 50 hours. Error bars represent the standard deviations.
